VDR-DRIP complex
Homo sapiens, CORUM

A single subunit, MED1, bound the VDR LBD (ligand binding domain) in a ligand-dependent manner. Results indicate that this subunit may anchor the entire complex to the liganded nuclear receptor. Hence, formation of the complex is ligand-dependent.

Functions: nucleus; positive regulation of DNA-templated transcription; cellular response to vitamin D
Drugs: Using in vitro transcription expression experiments, it was shown that vitamin D3 increases the activity of the VDR-DRIP complex (PMID: 10235266).
Cell line: Namalwa B cells
Purification: cosedimentation through density gradient; gst pull down
Reference: PMID 10235266

Subunits (14):
- MED16 (mediator complex subunit 16): Mediator of RNA polymerase II transcription subunit 16
- MED7 (mediator complex subunit 7): Mediator of RNA polymerase II transcription subunit 7
- RXRB (retinoid X receptor beta): Retinoic acid receptor RXR-beta
- MED1 (mediator complex subunit 1): Mediator of RNA polymerase II transcription subunit 1
- MED25 (mediator complex subunit 25): Mediator of RNA polymerase II transcription subunit 25
- MED14 (mediator complex subunit 14): Mediator of RNA polymerase II transcription subunit 14
- MED13 (mediator complex subunit 13): Mediator of RNA polymerase II transcription subunit 13
- MED23 (mediator complex subunit 23): Mediator of RNA polymerase II transcription subunit 23
- MED12 (mediator complex subunit 12): Mediator of RNA polymerase II transcription subunit 12
- MED6 (mediator complex subunit 6): Mediator of RNA polymerase II transcription subunit 6
- MED24 (mediator complex subunit 24): Mediator of RNA polymerase II transcription subunit 24
- MED17 (mediator complex subunit 17): Mediator of RNA polymerase II transcription subunit 17
- VDR (vitamin D receptor): Vitamin D3 receptor
- MED4 (mediator complex subunit 4): Mediator of RNA polymerase II transcription subunit 4
